Rcor3 (MGI:MGI:2441920)
GO-CAM causal activity model. Organism: Mus musculus.

Annotated activities:
- Rcor3 has enzyme binding; input Kdm1a [PMID 24843136]
- Rcor3 has protein binding; input Gfi1 [PMID 24843136]
- Rcor3 has protein binding; input Gfi1b [PMID 24843136]